MNXR179456: RXN-4317

Reaction: trans-zeatin = N(6)-dimethylallyladenine
Not balanced or not checked.

The same reaction in each source database:
- ModelSEED rxn30839 (RXN-4317; reac_770): N6-Dimethylallyladenine = Zeatin
